A compound

[Properties]
Formula: C12H22O11
Exact mass: 342.1162
Mol weight: 342.30

[Reactions]
this compound + Orthophosphate <=> D-Glucose + D-Mannose 1-phosphate (R09943, EC 2.4.1.281)
Mannobiose <=> this compound (R10810, EC 5.1.3.11)

The compound described above: 4-O-beta-D-Mannopyranosyl-D-glucopyranose
KEGG compound C20236

[Cross-references]
PubChem: 163311979
